Reaction: 1-alpha-D-galactosyl-myo-inositol:raffinose galactosyltransferase
KEGG reaction R03418

[Equation]
alpha-D-Galactosyl-(1->3)-1D-myo-inositol + Raffinose <=> myo-Inositol + Stachyose

[Compounds]
- myo-Inositol (C00137, C6H12O6)
- Raffinose (C00492, C18H32O16)
- alpha-D-Galactosyl-(1->3)-1D-myo-inositol (C01235, C12H22O11)
- Stachyose (C01613, C24H42O21)

[Substrate-product pairs]
- myo-Inositol / alpha-D-Galactosyl-(1->3)-1D-myo-inositol (RC00049)
- Raffinose / Stachyose (RC00059)

[Pathways]
- Galactose metabolism (map00052)
- Metabolic pathways (map01100)

[Enzymes]
- galactinol---raffinose galactosyltransferase (EC 2.4.1.67)

[Orthologs]
- stachyose synthetase (K06611): Arabidopsis STS

[Comment]
- Same as: R06042

[Cross-references]
- RHEA: 20779
